MNXR167641: reaction in the MetaNetX namespace

Reaction: (15Z,18Z,21Z,24Z,27Z)-triacontapentaenoyl-CoA + NADP(+) = (2E,15Z,18Z,21Z,24Z,27Z)-triacontahexaenoyl-CoA + H(+) + NADPH
Mass and charge balanced.

The same reaction in each source database:
- Rhea 39515: (2E,15Z,18Z,21Z,24Z,27Z)-triacontahexaenoyl-CoA + NADPH + H(+) = (15Z,18Z,21Z,24Z,27Z)-triacontapentaenoyl-CoA + NADP(+)
